TULP3 and IFT-A complex mediate transport of GPR161 to primary cilium (Human).
Organism: Homo sapiens
Type: Gene Ontology causal activity model
Gene products: GNAS, GPR161, IFT122, IFT140, TULP3, WDR19, WDR35

Steps, upstream to downstream:
1. protein-macromolecule adaptor activity, enabled by TULP3 [direct assay: PMID 20889716]
   input: intraciliary transport particle A [PMID 20889716]; GPR161 [PMID 20889716]
   occurs in: plasma membrane [PMID 28154160]
   part of: protein localization to non-motile cilium (part of intraciliary anterograde transport) [PMID 20889716]
   directly positively regulates (+) step 2 (intraciliary transport particle A protein carrier activity) [direct assay: PMID 20889716]

2. protein carrier activity, enabled by intraciliary transport particle A (made of IFT122, IFT140, WDR19, WDR35) [direct assay: PMID 20889716]
   input: GPR161 [PMID 20889716]
   part of: protein localization to non-motile cilium (part of intraciliary anterograde transport) [PMID 20889716]
   directly positively regulates (+) step 3 (GPR161 G protein-coupled receptor activity) [direct assay: PMID 20889716]

3. G protein-coupled receptor activity, enabled by GPR161 [direct assay: PMID 38326651]
   input: GNAS [PMID 38326651]
   occurs in: non-motile cilium membrane [PMID 40384633]
   part of: adenylate cyclase-activating G protein-coupled receptor signaling pathway (part of negative regulation of smoothened signaling pathway) [PMID 38326651]
   directly positively regulates (+) step 4 (GNAS G protein activity) [direct assay: PMID 38326651]

4. G protein activity, enabled by GNAS [direct assay: PMID 17110384]
   occurs in: cytoplasmic side of plasma membrane [PMID 12135370]
   part of: adenylate cyclase-activating G protein-coupled receptor signaling pathway [PMID 17110384]